Cross-presentation of particulate exogenous antigens (phagosomes)

Organism: Homo sapiens
Source: Reactome R-HSA-1236973; GO: antigen processing and presentation of exogenous peptide antigen via MHC class I, TAP-dependent (GO:0002479)

Dendritic cells (DCs) take up and process exogenous particulate or cell-associated antigens such as microbes or tumor cells for MHC-I cross-presentation. Particulate antigens have been reported to be more efficiently cross-presented than soluble antigens by DCs (Khor et al. 2008). Particulate antigens are internalized by phagosomes. There are two established models that explain the mechanism by which exogenous particulate antigens are presented through MHC I; the cytosolic pathway where internalized antigens are somehow translocated from phagosomes into cytosol for proteasomal degradation and the vacuolar pathway (Lin et al. 2008, Amigorena et al. 2010).
References, PMID: 18572095, 18268517, 20028659, 20171863

Part of: Antigen processing-Cross presentation

Steps, following the curated links (steps without a link are placed after those that make their inputs):

(1) Interaction of particulate antigens with dendritic cell receptors
DC receptors recognizing apoptotic cells [plasma membrane] + Exogenous Particulate antigen (Ag) [extracellular region] => Particulate Ag:DC receptors [plasma membrane]
Dendritic cells (DCs) and macrophages recognize and phagocytose apoptotic cells/invading microorganisms using a variety of receptors including lectins, Mannose receptor (MR) (Stahl & Ezekowitz. 1998), CD36 (Savill 1997), CD14 (Devitt et al. 1998), scavenger receptor A (SR-A) (Platt et al. 1996) and integrin alphaVbeta5 (Savill et al. 1992, Savilli et al. 1990), then cross-present cell-associated antigens to CD8+ T cells. Ligands on apoptotic cell like sugars, phosphatidylserine and surface-bound thrombospondin (TSP) are recognized by these receptors and induce rearrangements in the actin cytoskeleton that lead to the internalization of the particle.
Where:
  DC receptors recognizing apoptotic cells = any of 4xPalmC-CD36, Integrin alphaVbeta5
  4xPalmC-CD36: with S-palmitoyl-L-cysteine at 3, S-palmitoyl-L-cysteine at 464, S-palmitoyl-L-cysteine at 466, S-palmitoyl-L-cysteine at 7
  Integrin alphaVbeta5 = complex of ITGAV(31-1048), ITGB5
  Particulate Ag:DC receptors = complex of DC receptors recognizing apoptotic cells, Exogenous Particulate antigen (Ag)
References, PMID: 9763615, 18268517, 7678924, 9523111, 1383273, 1688647, 18331591, 8901603
Leads to: step 2

(2) Engulfment of particulate antigen into phagocytic vesicle
Particulate Ag:DC receptors [plasma membrane] => DC receptors recognizing apoptotic cells [phagocytic vesicle] + Exogenous Particulate antigen (Ag) [phagocytic vesicle]
After internalization, F-actin is depolymerized from the phagosome, and the newly denuded vacuole membrane becomes accessible to early endosomes (Aderem & Underhill. 1999).
References, PMID: 18331591, 10358769
Leads to: step 3

(3) Maturation of phagosome into phagolysosome
Exogenous Particulate antigen (Ag) [phagocytic vesicle] => Exogenous Particulate antigen (Ag) [phagolysosome]
Following fission of the phagosome vesicle from the plasma membrane, the phagosome undergoes maturation by a series of fusion and fission events, fusing with late endosomes and ultimately lysosomes, to form a phagolysosome.
fuses sequentially with sorting/early endosomes, late endosomes and finally lysosomes to acquire degradative capabilities. This process is referred to as phagosome maturation.
References, PMID: 12061891, 18331591
Leads to: step 4

(4) Partial proteolysis of antigen in phagolysosomes
Exogenous Particulate antigen (Ag) => partially digested Ag
Location: phagolysosome
Catalyst: Unknown hydrolase, hydrolase activity (EC 3)
Phagocytosed particulate antigens are partially digested in the lumen of phagolysosomes by various lysosomal hydrolases.
References, PMID: 19265109
Leads to: step 5
Leads on, in another pathway, to: Egress of internalized antigen to the cytosol via sec61 (in ER-Phagosome pathway)

(5) Escape of antigens from phagosome to cytosol
partially digested Ag [phagolysosome] => partially digested Ag [cytosol]
Upon phagolysosomal proteolysis the phagocytosed proteins still need to gain access to the cytosol for proteasomal access, transport into the ER and loading onto MHC class I. The mechanism for this escape of phagocytosed antigens remains unknown.
References, PMID: 17157489, 7809629, 8612129
Leads on, in another pathway, to: Proteasomal cleavage of substrate (26S proteasome catalyst) (in ER-Phagosome pathway); Proteasomal cleavage of partially digested antigen (immunoproteasome catalyst) (in ER-Phagosome pathway)

(6) Alkalization of the phagosomal lumen by NOX2
2 O2 + NADPH => H+ + NADP+ + 2 O2.-
Location: phagolysosome
Catalyst: NOX2 complex [phagocytic vesicle membrane], superoxide-generating NAD(P)H oxidase activity (EC 1.6.3)
After the fusion of phagosome and lysosome lumen acidity rises and the activity of lysosomal proteases increases, conferring proteolytic ability. However antigens must be spared from complete proteolytic destruction. Dendritic cells (DCs) achieve this by regulating the level of proteolysis and phagosomal acidification. DCs recruit the NADPH oxidase NOX2 to the phagosome and mediate sustained production of low levels of reactive oxygen species (ROS), causing active alkalization of the phagosomal lumen (Savina et al. 2006, Ramachandra et al. 2009). NOX2 consumes oxygen and protons (pumped by V-ATPase or other H+ voltage-gated channels) to produce ROS and this lowers phagosome acidity. This apparently reduces antigen proteolysis to a level that allows processing but does not fully destroy the antigenic peptides, favouring increased MHC-I cross presentation (Ramachandra et al. 2009). Rab27a controls the recruitment of NOX2 to DC phagosomes (Savina et al. 2007).
Where:
  O2.- = superoxide
  NOX2 complex = complex of p-T233-NCF2, p-6S-NCF1, flavocytochrome b558 catalytic core, p-T154,S315-NCF4
  p-T233-NCF2: with O-phospho-L-threonine at 233
  p-6S-NCF1: with O-phospho-L-serine at 303, O-phospho-L-serine at 304, O-phospho-L-serine at 320, O-phospho-L-serine at 328, O-phospho-L-serine at 345, O-phospho-L-serine at 348
  flavocytochrome b558 catalytic core = complex of CYBB, CYBA
  p-T154,S315-NCF4: with O-phospho-L-threonine at 154, O-phospho-L-serine at 315
References, PMID: 9804763, 17850487, 8089108, 17351642, 19217269, 18682599, 20171863, 16839887

Members (8): CD36, CYBA, CYBB, ITGAV, ITGB5, NCF1, NCF2, NCF4